Pathway figure: This diagram illustrates the interconnected pathways involved in ferroptosis
Paper: JAK/STAT signaling as a key regulator of ferroptosis: mechanisms and therapeutic potentials in cancer and diseases. Yimeng Dai, et al. Cancer Cell Int. 2025;25(NA). PMC11889932, F2
Automatic matches of the figure's words to Homo sapiens gene names (unchecked): STEAP3, NCOA4, ACSL4, LPCAT3, GSS, ALOX15, GPX4, KEAP1

Caption: This diagram illustrates the interconnected pathways involved in ferroptosis. First, the amino acid pathway is crucial for GSH production, a key antioxidant. Cystine enters the cell through the Xc- antiporter, is converted into cysteine, and combines with glutamate and glycine to form GSH. GPX4 then uses GSH to neutralize lipid peroxides, preventing ferroptosis. Second, the lipid pathway shows how PUFAs are processed by enzymes such as ACSL4, LPCAT3, and ALOX15, resulting in the formation of PUFA-OOH, which, if not neutralized by GPX4, triggers ferroptosis. Third, the iron pathway highlights how Fe2+ contributes to ferroptosis by generating ROS through the Fenton reaction. Iron enters cells via Tf, is reduced to Fe2+ by STEAP3, and either stored in ferritin or exported by FPN1. Excess Fe2+ leads to ROS production, enhancing lipid peroxidation and promoting ferroptosis. Lastly, the Nrf2 pathway serves as a protective mechanism against ferroptosis. Nrf2, typically inhibited by Keap1, is released during oxidative stress, translocates to the nucleus, and activates the expression of antioxidant genes like GPX4. This helps mitigate oxidative stress, regulate lipid peroxidation, and control iron metabolism, thereby preventing ferroptosis
